Pathway figure: Rationale for immune checkpoint inhibitors plus targeted therapy for advanced renal cell carcinoma
Paper: Rationale for immune checkpoint inhibitors plus targeted therapy for advanced renal cell carcinoma. Siwei Yang, et al. Heliyon. 2024 Apr 15;10(7):e29215. PMC11016731, F3
Automatic matches of the figure's words to Homo sapiens gene names (unchecked): MTOR, VHL, MSC, APC, CD28, ZAP70

Caption: The mechanism of action of targeted agents and immune checkpoint inhibitors and the synergistic effect of their combined treatment. The combination of VEGF and VEGFR activates PI3K-AKT-mTOR signaling pathway, which further promotes the progress of tumor cells. The hypoxia environment of tumor cells and the inactivation of VHL gene lead to the increase of HIF-1α and HIF-1β heterodimers, which further activates the signal transduction pathway. The presence of VEGF enhances the function of Tregs and MDSCs and inhibits the maturation of DCs, ultimately leading to suppression of T-cell activation.Targeted therapeutic drugs can effectively inhibit VEGF and its signalling pathways and exert an anti-tumour effect. CTLA-4 and CD28 on T cells can compete with B7 ligands (CD80 and CD86) expressed on APC. However, the affinity of CTLA-4 to B7 ligands is significantly higher than that of CD28, which can induce downstream inhibition signals and inhibit T cell activation. Tumor cells can use the interaction of PD-1 and PD-L1/L2 to release inhibitory signals to escape antigen-specific T cell immune response. Immune checkpoint inhibitors against CTLA-4 and PD-1/PD-L1 can restore effective anti-tumor immunity. It is clear from the above that the use of target agents enhances the anti-tumour activity of the immune system, thereby increasing the efficacy of immune checkpoint inhibitors, and therefore they have a synergistic effect.
